OptFlux repository model iOG654: Fatty Acid Degradation
Organism: Natronomonas pharaonis
10 reactions.
The model file names no subsystems; reactions are grouped by the subsystem or pathway that their identifiers have in BiGG, VMH, KEGG or MetaCyc, so a group may be only a fragment of its pathway.

1. Butanoyl-CoA:oxygen 2-oxidoreductase (R01175)
   Butanoyl-CoA + FAD -> FADH2 + Crotonoyl-CoA  (intracellular)

2. (S)-3-Hydroxybutanoyl-CoA hydro-lyase (R03026)
   (S)-3-Hydroxybutanoyl-CoA <-> Crotonoyl-CoA + H2O  (intracellular)

3. Lauroyl-CoA:(acceptor) 2,3-oxidoreductase (R03857)
   Lauroyl-CoA + FAD -> 2-trans-Dodecenoyl-CoA + FADH2  (intracellular)

4. Palmitoyl-CoA:oxygen 2-oxidoreductase (R01279)
   Palmitoyl-CoA + FAD -> trans-Hexadec-2-enoyl-CoA + FADH2  (intracellular)

5. Tetradecanoyl-CoA:(acceptor) 2,3-oxidoreductase (R03990)
   Tetradecanoyl-CoA + FAD -> trans-Tetradec-2-enoyl-CoA + FADH2  (intracellular)

6. (S)-3-Hydroxybutanoyl-CoA:NAD+ oxidoreductase (R01975)
   (S)-3-Hydroxybutanoyl-CoA + NAD+ <-> Acetoacetyl-CoA + NADH + H+  (intracellular)

7. Acetyl-CoA:acetyl-CoA C-acetyltransferase (R00238)
   2 Acetyl-CoA <-> CoA + Acetoacetyl-CoA  (intracellular)

8. Octanoyl-CoA:oxygen 2-oxidoreductase (R03777)
   Octanoyl-CoA + FAD -> trans-Oct-2-enoyl-CoA + FADH2  (intracellular)

9. Hexanoyl-CoA:(acceptor) 2,3-oxidoreductase (R04751)
   Hexanoyl-CoA + FAD -> trans-Hex-2-enoyl-CoA + FADH2  (intracellular)

10. Decanoyl-CoA:(acceptor) 2,3-oxidoreductase (R04754)
   Decanoyl-CoA + FAD -> trans-Dec-2-enoyl-CoA + FADH2  (intracellular)